# RPS15
Type: protein
Organism: Homo sapiens
Identifier: P62841
Protein name: Small ribosomal subunit protein uS19

Curated causal relations that act on it:
- LRRK2 (Leucine-rich repeat serine/threonine-protein kinase 2) up-regulates the activity of RPS15 by phosphorylation at Thr136 (GRPGIGAtHSSRFIP).
  Evidence (PMID 24725412; Homo sapiens): Taken together, these results suggest that phosphorylation of s15 on T136 by LRRK2 mediates enhanced cap-dependent and cap-independent reporter translation and that a stimulatory effect of LRRK2 on mRNA translation contributes to LRRK2 toxicity.